Queuine tRNA-ribosyltransferase (gene QTRT1, UniProt Q9BXR0, HMDBP00844, locus 19p13.3); also called Guanine insertion enzyme, tRNA-guanine transglycosylase

Organism: Homo sapiens
EC: 2.4.2.64
Location: Nucleus; Cytoplasm; Mitochondrion
General function: Involved in queuine tRNA-ribosyltransferase activity
Specific function: Interacts with QTRTD1 to form an active queuine tRNA-ribosyltransferase. This enzyme exchanges queuine for the guanine at the wobble position of tRNAs with GU(N) anticodons (tRNA-Asp, -Asn, -His and -Tyr), thereby forming the hypermodified nucleoside queuosine (Q) (7-(((4,5-cis-dihydroxy-2-cyclopenten-1-yl)amino)methyl)-7-deazaguanosine) (By similarity).
Domains: TGT (PF01702)

Reactions
Guanine(34) in tRNA+Queuine = queuosine(34) in tRNA+Guanine (experimental data)
tRNA guanine + Queuine = tRNA queuine + Guanine (experimental data; R03789)
tRNA guanine + 7-Aminomethyl-7-carbaguanine = tRNA 7-aminomethyl-7-carbaguanine + Guanine (experimental data; R10209)

Pathways
tRNA-queuosine biosynthesis

Associated metabolites
Queuine; Guanine; 7-Aminomethyl-7-carbaguanine

Gene Ontology
Biological process: queuosine biosynthetic process
Cellular component: ribosome; mitochondrion; nucleus
Function: queuine trna-ribosyltransferase activity; transferase activity, transferring pentosyl groups; catalytic activity; transferase activity; transferase activity, transferring glycosyl groups
Molecular function: queuine tRNA-ribosyltransferase activity; metal ion binding
Process: trna modification; metabolic process; trna processing; macromolecule metabolic process; cellular macromolecule metabolic process; queuosine biosynthetic process; rna metabolic process; ncrna metabolic process; trna metabolic process

References
PMID 15489334, PMID 15057824, PMID 11255023